(1'S, 2S)-4-amino-N-(1'-carbamoyl-2'-phenylethyl)-2-(4''-methyl-1''-naphthalenesulfonylamino)butanamide
Rattus norvegicus, Comparative Toxicogenomics Database, MeSH C499293

(1'S, 2S)-4-amino-N-(1'-carbamoyl-2'-phenylethyl)-2-(4''-methyl-1''-naphthalenesulfonylamino)butanamide results in decreased secretion of protein:
- Calca, Sst, Tac1 (PMID 16953190)
